Lactylation of MRE11 by CREBBP and NBN by KAT5 in response to DNA damage promotes double-strand break repair via homologous recombination (Human).
Organism: Homo sapiens
Type: Gene Ontology causal activity model
Gene products: ATM, CREBBP, KAT5, MRE11, NBN

Activities:
1. protein serine/threonine kinase activity, enabled by ATM [direct assay: PMID 38128537]
   input: CREBBP [PMID 38128537]
   part of: DNA damage response [PMID 38128537]
   directly positively regulates (+) step 2 (CREBBP peptide lactyltransferase (CoA-dependent) activity) [direct assay: PMID 38128537]

2. peptide lactyltransferase (CoA-dependent) activity, enabled by CREBBP [direct assay: PMID 38128537]
   input: MRE11 [PMID 38128537]
   part of: positive regulation of double-strand break repair via homologous recombination [PMID 38128537]
   directly positively regulates (+) step 8 (MRE11 3'-5'-DNA exonuclease activity) [direct assay: PMID 38128537]; step 7 (MRE11 DNA endonuclease activity) [direct assay: PMID 38128537]

3. peptide lactyltransferase (CoA-dependent) activity, enabled by KAT5 [direct assay: PMID 38961290]
   input: NBN [PMID 38961290]
   part of: positive regulation of double-strand break repair via homologous recombination [PMID 38961290]
   directly positively regulates (+) step 4 (NBN chromatin-protein adaptor activity) [direct assay: PMID 38961290]

4. chromatin-protein adaptor activity, enabled by NBN [direct assay: PMID 18411307, PMID 18583988]
   input: Mre11 complex [PMID 18411307, PMID 18583988]
   occurs in: site of double-strand break [PMID 18411307, PMID 18583988]
   part of: protein localization to site of double-strand break [PMID 18411307, PMID 18583988]
   directly positively regulates (+) step 5 (Mre11 complex protein serine/threonine kinase activator activity) [direct assay: PMID 18411307, PMID 18583988]

5. protein serine/threonine kinase activator activity, enabled by Mre11 complex [direct assay: PMID 15064416, PMID 15790808]
   input: ATM [PMID 15064416, PMID 15790808]
   occurs in: site of double-strand break [PMID 26240375]
   part of: DNA double-strand break processing [PMID 15064416, PMID 15790808]
   directly positively regulates (+) step 6 (ATM protein serine/threonine kinase activity) [direct assay: PMID 15064416, PMID 15790808]

6. protein serine/threonine kinase activity, enabled by ATM [direct assay: PMID 26240375]
   input: MRE11 [PMID 26240375]
   occurs in: site of double-strand break [PMID 26240375]
   part of: DNA double-strand break processing [PMID 26240375]
   directly positively regulates (+) step 8 (MRE11 3'-5'-DNA exonuclease activity) [direct assay: PMID 10766245, PMID 10802669]; step 7 (MRE11 DNA endonuclease activity) [direct assay: PMID 10766245, PMID 10802669]

7. DNA endonuclease activity, enabled by MRE11 [direct assay: PMID 23080121]
   occurs in: site of double-strand break [PMID 15916964, PMID 30612738]
   part of: double-strand break repair via homologous recombination [PMID 29670289, PMID 30612738]

8. 3'-5'-DNA exonuclease activity, enabled by MRE11 [direct assay: PMID 29670289]
   occurs in: site of double-strand break [PMID 15916964, PMID 30612738]
   part of: double-strand break repair via homologous recombination [PMID 29670289, PMID 30612738]